# salicylate 1-monooxygenase
EC 1.14.13.1
Class: Oxidoreductases > Acting on paired donors, with incorporation or reduction of molecular oxygen > With NADH or NADPH as one donor, and incorporation of one atom of oxygen into the other donor
Systematic name: salicylate,NADH:oxygen oxidoreductase (1-hydroxylating, decarboxylating)
Also called: salicylate hydroxylase; salicylate 1-hydroxylase; salicylate monooxygenase; salicylate hydroxylase (decarboxylating)

## Reaction
salicylate + NADH + 2 H+ + O2 = catechol + NAD+ + H2O + CO2

## Reactions in KEGG
1-Hydroxy-2-naphthoate + NADH + H+ + Oxygen <=> Naphthalene-1,2-diol + CO2 + NAD+ + H2O (R05632)
3-Methylsalicylate + Oxygen + NADH + H+ <=> 2,3-Dihydroxytoluene + NAD+ + CO2 + H2O (R06915)
4-Hydroxymethylsalicylate + Oxygen + NADH + H+ <=> 4-Hydroxymethylcatechol + NAD+ + H2O + CO2 (R06936)
4-Methylsalicylate + Oxygen + NADH + H+ <=> 4-Methylcatechol + NAD+ + H2O + CO2 (R06939)
Salicylate + Oxygen + NADH + H+ <=> Catechol + CO2 + NAD+ + H2O (R00818)

## Substrates
salicylate; NADH; H+; O2

## Products
catechol; NAD+; H2O; CO2

## Pathways
Dioxin degradation (map00621)
Polycyclic aromatic hydrocarbon degradation (map00624)
Naphthalene degradation (map00626)
Metabolic pathways (map01100)
Microbial metabolism in diverse environments (map01120)

## Comment
A flavoprotein (FAD).

## Orthologs
salicylate hydroxylase (K00480)

## History
EC 1.14.13.1 created 1972

## References
Uzuki K et al. Mechanism of the salicylate hydroxylase reaction. IV. Fluorometric analysis of the complex formation. Biochim Biophys Acta 191:77-85 (1969) PMID:4390441
Takemori S et al. Mechanism of the salicylate hydroxylase reaction. II. The enzyme-substrate complex. Biochim Biophys Acta 191:58-68 (1969) PMID:4898626
Takemori S et al. Mechanism of the salicylate hydroxylase reaction. 3. Characterization and reactivity of chemically or photochemically reduced enzyme-flavin. Biochim Biophys Acta 191:69-76 (1969) PMID:4309912
YAMAMOTO S et al. SALICYLATE HYDROXYLASE, A MONOOXYGENASE REQUIRING FLAVIN ADENINE DINUCLEOTIDE. I. PURIFICATION AND GENERAL PROPERTIES. J Biol Chem 240:3408-13 (1965) PMID:14321380
